MetaCyc pathway: all-trans-decaprenyl diphosphate biosynthesis

2 reactions in ModelSEED biochemistry, ordered through shared intermediates.

1. rxn10785 | (2E,6E)-farnesyl-diphosphate:isopentenyl-diphosphate farnesyltranstransferase (adding 7 isopentenyl units) | 7 Isopentenyldiphosphate + Farnesyldiphosphate => 7 PPi + all trans Decaprenyl diphosphate | EC 2.5.1.91
2. rxn39932 | (2E,6E)-farnesyl-diphosphate:isopentenyl-diphosphate farnesyltranstransferase (adding 7 isopentenyl units) | 7 Isopentenyldiphosphate + Farnesyldiphosphate => 7 PPi + all-trans-Decaprenyl diphosphate | EC 2.5.1.91

Classes: Polyprenyl Biosynthesis; Menaquinol Biosynthesis; Ubiquinol Biosynthesis; Quinol and Quinone Biosynthesis; Cofactor, Prosthetic Group, Electron Carrier, and Vitamin Biosynthesis

Contained in: ubiquinol-10 biosynthesis (eukaryotic); superpathway of menaquinol-10 biosynthesis